L-serine biosynthesis in Streptomyces coelicolor (strain ATCC BAA-471 / A3(2) / M145)

Class: Amino-acid biosynthesis

Sub-pathway: L-serine from 3-phospho-D-glycerate
Step 3 of 3: Phosphoserine phosphatase, gene SCO1808, UniProt Q9S281, EC 3.1.3.3
  O-phospho-L-serine + H2O = L-serine + phosphate [RHEA:21208] PMID:25848029
  O-phospho-D-serine + H2O = D-serine + phosphate [RHEA:24873] PMID:25848029
  Cofactors: Mg(2+)
  Evidence for the pathway: curator inference
